Menaquinone biosynthesis in Thermobifida fusca (strain YX)

Class: Quinol/quinone metabolism

Member: o-succinylbenzoate synthase, gene menC (Tfu_1410), UniProt Q47Q21, EC 4.2.1.113
  (1R,6R)-6-hydroxy-2-succinyl-cyclohexa-2,4-diene-1-carboxylate = 2-succinylbenzoate + H2O [RHEA:10196] PMID:24060347, PMID:24872444
  Cofactors: a divalent metal cation
  Function: Converts 2-succinyl-6-hydroxy-2,4-cyclohexadiene-1-carboxylate (SHCHC) to 2-succinylbenzoate (OSB) (PubMed:24060347, PubMed:24872444). Does not show N-succinylamino acid racemase (NSAR) activity with N-succinyl-L-phenylglycine as substrate (PubMed:24872444).
  Evidence for the pathway: by sequence model
Member: 2-succinyl-5-enolpyruvyl-6-hydroxy-3-cyclohexene-1-carboxylate synthase, gene menD (Tfu_1411), UniProt Q47Q20, EC 2.2.1.9
  isochorismate + 2-oxoglutarate + H(+) = 5-enolpyruvoyl-6-hydroxy-2-succinyl-cyclohex-3-ene-1-carboxylate + CO2 [RHEA:25593]
  Cofactors: Mg(2+), Mn(2+), thiamine diphosphate
  Evidence for the pathway: by sequence model

Sub-pathway: menaquinol from 1,4-dihydroxy-2-naphthoate
Step 2 of 2: Demethylmenaquinone methyltransferase, gene menG (Tfu_2697), UniProt Q47LE2, EC 2.1.1.163
  a 2-demethylmenaquinol + S-adenosyl-L-methionine = a menaquinol + S-adenosyl-L-homocysteine + H(+) [RHEA:42640]
  Function: Methyltransferase required for the conversion of demethylmenaquinol (DMKH2) to menaquinol (MKH2).
  Evidence for the pathway: by sequence model
